baicalin
organism not stated, Comparative Toxicogenomics Database, MeSH C038044

Baicalin results in decreased activity of protein:
- XDH (PMID 34044073)

Interactions in context:
- [baicalin results in decreased activity of XDH protein] which results in decreased chemical synthesis of Uric Acid (PMID 34044073)
- [baicalin results in decreased activity of XDH protein] which results in decreased oxidation of Xanthine (PMID 34044073)
